probable transcriptional regulator (PA1312)

Organism: Pseudomonas aeruginosa PAO1
Location: Cytoplasmic
General function: regulation of transcription, DNA-templated
Specific function: sequence-specific DNA binding transcription factor activity